Relations of Homo sapiens TBC1D30 in Comparative Toxicogenomics Database, through Pathway Commons
Pathway Commons computed the links between genes from records about chemicals. Many just mean that two genes share a chemical or a treatment in the cited papers.

TBC1D30 has its expression controlled by NOG [PMID 27188386]; TGFB1 [PMID 30165855].
TBC1D30 is affected by 17beta-estradiol [PMID 30165855, 31614463]; 17beta-hydroxy-5alpha-androstan-3-one [PMID 29581250]; Copper [PMID 20971185]; N(alpha)-methyl-L-tryptophan [PMID 31054353]; Selenium [PMID 19244175]; aristolochic acid A [PMID 33212167]; bis(2-ethylhexyl) phthalate [PMID 31163220]; caffeine [PMID 35688186]; carbamazepine [PMID 25979313]; dorsomorphin [PMID 27188386]; entinostat [PMID 26272509, 27188386]; methylmercury chloride [PMID 23179753, 26272509, 28001369]; panobinostat [PMID 26272509, 27188386]; phenylmercury acetate [PMID 26272509, 27188386]; sulforaphane [PMID 26833863]; sunitinib [PMID 31533062]; trichostatin A [PMID 24935251, 26272509, 27188386]; urethane [PMID 28818685]; valproic acid [PMID 23179753, 24383497, 24935251, 25979313, 26272509, 27188386 and 1 more]; vorinostat [PMID 26272509, 27188386].